L-leucine biosynthesis in Sphingopyxis alaskensis (strain DSM 13593 / LMG 18877 / RB2256) (Sphingomonas alaskensis)

Class: Amino-acid biosynthesis

Sub-pathway: L-leucine from 3-methyl-2-oxobutanoate
Step 2 of 4: 3-isopropylmalate dehydratase large subunit, gene leuC (Sala_2129), UniProt Q1GR84, EC 4.2.1.33
  (2R,3S)-3-isopropylmalate = (2S)-2-isopropylmalate [RHEA:32287]
  Cofactors: [4Fe-4S] cluster
  Function: Catalyzes the isomerization between 2-isopropylmalate and 3-isopropylmalate, via the formation of 2-isopropylmaleate.
  Evidence for the pathway: by sequence model
Step 2 of 4: 3-isopropylmalate dehydratase small subunit, gene leuD (Sala_2131), UniProt Q1GR82, EC 4.2.1.33
  (2R,3S)-3-isopropylmalate = (2S)-2-isopropylmalate [RHEA:32287]
  Evidence for the pathway: by sequence model
